Organism: Escherichia coli K-12 MG1655
EC: 1.7.2.2
Location: Periplasm
General function: Involved in nitrogen compound metabolic process
Specific function: Plays a role in nitrite reduction

Reactions:
Ammonia + 2 Water + 6 Ferricytochrome c + Ferricytochrome c <=> Nitrite + 6 Ferrocytochrome c + 6 Hydrogen ion + Ferrocytochrome c
Nitrite + 6 ferrocytochrome c + 7 Hydrogen ion + 6 Ferrocytochrome c <=> Ammonia + 6 ferricytochrome c + 2 Water + 6 Ferricytochrome c
3 Menaquinol 8 + 2 Hydrogen ion + Nitrite => 3 Menaquinone 8 + 2 Water + Ammonium

Metabolites:
Ammonia; Ammonium; Ferricytochrome c; Ferrocytochrome c; Hydrogen ion; Menaquinol 8; Nitrite; Ubiquinol-8; Ubiquinone-8; Water

Gene Ontology:
Component: cell part; periplasmic space
Function: binding; calcium ion binding; catalytic activity; cation binding; heme binding; ion binding; iron ion binding; metal ion binding; nitrite reductase (cytochrome, ammonia-forming) activity; oxidoreductase activity; oxidoreductase activity, acting on other nitrogenous compounds as donors; oxidoreductase activity, acting on other nitrogenous compounds as donors, cytochrome as acceptor; transition metal ion binding
Process: metabolic process; nitrogen compound metabolic process; oxidation reduction

References:
PMID 11863430, PMID 8265357, PMID 9278503, PMID 7934939, PMID 9593308, PMID 16738553, PMID 8039676

Protein: Cytochrome c-552 (nrfA, b4070, UniProt P0ABK9); also called Ammonia-forming cytochrome c nitrite reductase, Cytochrome c nitrite reductase